YPF1 (SGD:S000001583)
GO-CAM causal activity model. Organism: Saccharomyces cerevisiae S288C.

Annotated activities:
- YPF1 has aspartic endopeptidase activity, intramembrane cleaving; input DIP5 [mutant phenotype: PMID 25454947]
- YPF1 has aspartic endopeptidase activity, intramembrane cleaving; input MMP1 [mutant phenotype: PMID 25454947]
- YPF1 has aspartic endopeptidase activity, intramembrane cleaving; input CTR1 [mutant phenotype: PMID 25454947]
- YPF1 has aspartic endopeptidase activity, intramembrane cleaving; input FTR1 [mutant phenotype: PMID 25454947]
- YPF1 has aspartic endopeptidase activity, intramembrane cleaving; input HXT2 [mutant phenotype: PMID 25454947]
- YPF1 has aspartic endopeptidase activity, intramembrane cleaving; input ZRT1 [mutant phenotype: PMID 25454947]
- YPF1 acts in protein catabolic process [mutant phenotype: PMID 25454947]
- YPF1 acts in cellular response to starvation [mutant phenotype: PMID 25454947]
Other statements:
- YPF1 (active in nuclear membrane) [direct assay: PMID 42227952]
- YPF1 (active in nucleus-vacuole junction (existence overlaps cellular response to glucose starvation)) [direct assay: PMID 42227952]
- YPF1 (located in perinuclear endoplasmic reticulum membrane) [direct assay: PMID 25454947]